Data on one enzyme class from the literature (BRENDA)

Smith, I.K. Purification and characterization of serine:glyoxylate aminotransferase from kidney bean (Phaseolus vulgaris) (1973), Biochim. Biophys. Acta, 321, 156-164.
Organisms: Phaseolus vulgaris
Natural substrates and products: L-serine + pyruvate <=> 3-hydroxypyruvate + L-alanine
Substrates and products: glycine + 3-hydroxypyruvate <=> glyoxylate + L-serine; L-serine + glyoxylate <=> glycine + 3-hydroxypyruvate
Inhibitors (-): hydroxylamine; less sensitive to N-ethylmaleimide and p-chloromercuribenzoate, not inhibited by NH4+; N-ethylmaleimide
KM: 0.39 mM for serine (pH 8.0, 30°C); 38 mM for pyruvate (pH 8.0, 30°C)
Source tissue: leaf
Purification: co-purification of serine:glyoxylate aminotransferase

Ishikawa, K.; Kaneko, E.; Ichiyama, A. Pyridoxal 5'-phosphate binding of a recombinant rat serine: pyruvate/alanine:glyoxylate aminotransferase (1996), J. Biochem., 119, 970-978.
Organisms: Rattus norvegicus
Natural substrates and products: L-serine + pyruvate <=> 3-hydroxypyruvate + L-alanine
Substrates and products: L-alanine + glyoxylate -> pyruvate + glycine; class IV aminotransferase, identical with EC 2.6.1.44
Cofactors: pyridoxal 5'-phosphate
Activators (+): glucagon (mitochondrial enzyme is markedly induced by)
Specific activity: 4.62 µmol/min/mg (recombinant enzyme)
Localisation: mitochondrion; peroxisome
Source tissue: liver
Subunits: dimer; homodimer (2 * 44400, recombinant enzyme, SDS-PAGE)
Molecular weight: 44400 Da (2 * 44400, recombinant enzyme, SDS-PAGE); 80000 Da (gel filtration)
Cloning: cDNA cloned and expressed in Escherichia coli DH1
Purification: recombinant enzyme

Oda, T.; Uchida, C.; Miura, S. Mitochondrial targeting signal-induced conformational change and repression of the peroxisomal targeting signal of the precursor for rat liver serine:pyruvate/alanine:glyoxylate aminotransferase (2000), J. Biochem., 127, 665-671.
Organisms: Rattus norvegicus, Rattus norvegicus Wistar
Natural substrates and products: L-serine + pyruvate <=> 3-hydroxypyruvate + L-alanine [Rattus norvegicus, Rattus norvegicus Wistar]
Localisation: mitochondrion [Rattus norvegicus]; peroxisome [Rattus norvegicus]
Source tissue: liver [Rattus norvegicus]
Cloning: cloned and expressed in Escherichia coli DH5 and Escherichia coli ER1458 [Rattus norvegicus]
Purification: mitochondrial and peroxisomal isoforms [Rattus norvegicus]

Han, Q.; Li, J. Comparative characterization of Aedes 3-hydroxykynurenine transaminase/alanine glyoxylate transaminase and Drosophila serine pyruvate aminotransferase (2002), FEBS Lett., 527, 199-204.
Organisms: Drosophila melanogaster
Natural substrates and products: L-serine + pyruvate <=> 3-hydroxypyruvate + L-alanine (glyoxylate detoxification, physiological role in tryptophan catabolism)
Substrates and products: 2-aminobutyrate + glyoxylate -> 2-oxobutanoate + glycine; arginine + pyruvate -> 5-guanidino-2-oxopentanoate + L-alanine; cysteine + pyruvate -> 3-mercapto-2-oxo-propanoate + L-alanine; glycine + pyruvate -> glyoxylate + L-alanine; histidine + glyoxylate -> 3-(1H-imidazol-4-yl)-2-oxopropanoate + glycine; histidine + pyruvate -> 3-(1H-imidazol-4-yl)-2-oxopropanoate + L-alanine; L-alanine + glyoxylate -> pyruvate + glycine; L-leucine + pyruvate -> 4-methyl-2-oxopentanoate + L-alanine; L-methionine + glyoxylate -> 4-methylsulfanyl-2-oxobutanoate + glycine; L-methionine + pyruvate -> 4-methylsulfanyl-2-oxobutanoate + L-alanine; L-phenylalanine + glyoxylate -> phenylpyruvate + glycine; L-phenylalanine + pyruvate -> phenylpyruvate + L-alanine; L-serine + glyoxylate <=> glycine + 3-hydroxypyruvate; L-serine + pyruvate <=> 3-hydroxypyruvate + L-alanine; L-tryptophan + glyoxylate -> 3-indole-2-oxopropanoate + glycine; L-tyrosine + glyoxylate -> 3-(4-hydroxyphenyl)-2-oxopropanoate + glycine; L-tyrosine + pyruvate -> 3-(4-hydroxyphenyl)-2-oxopropanoate + L-alanine; amino-adipate, asparagine, aspartate, glutamate, isoleucine, lysine, threonine and valine are no substrates
KM: 51 mM for pyruvate (pH 7.0, 50°C, recombinant enzyme); 64 mM for glyoxylate (pH 7.0, 50°C, recombinant enzyme); 149 mM for alanine (pH 7.0, 50°C, recombinant enzyme); 256 mM for serine (pH 7.0, 50°C, recombinant enzyme)
kcat: 113 s-1 for glyoxylate; 131 s-1 for alanine
Cloning: expressed in SF9 cells, using a insect/baculovirus expression system
Purification: recombinant enzyme

Sallach, H.J. Formation of serine from hydroxypyruvate and L-alanine (1956), J. Biol. Chem., 223, 1101-1108.
Organisms: Canis lupus familiaris, Neurospora crassa
Natural substrates and products: L-alanine + 3-hydroxypyruvate <=> pyruvate + L-serine [Canis lupus familiaris]; L-serine + pyruvate <=> 3-hydroxypyruvate + L-alanine [Canis lupus familiaris]
Substrates and products: glutamic acid + 3-hydroxypyruvate <=> 2-oxo-1,5-pentandioate + serine [Canis lupus familiaris]; glycine + 3-hydroxypyruvate <=> glyoxylate + L-serine [Canis lupus familiaris]; glycine + 3-hydroxypyruvate <=> L-serine + glyoxylate [Canis lupus familiaris]; L-alanine + 3-hydroxypyruvate <=> pyruvate + L-serine [Neurospora crassa]; D-alanine is no substrate [Canis lupus familiaris]
Cofactors: pyridoxal 5'-phosphate [Canis lupus familiaris]
Source tissue: kidney [Canis lupus familiaris]; liver [Canis lupus familiaris]
Storage: 5°C, acetone powder of fresh liver stored in a vacuum desiccator over aluminia retains its enzymatic activity for months [Canis lupus familiaris]

Cheung, G.P.; Rosenblum, I.Y.; Sallach, H.J. Comparative studies of enzymes related to serine metabolism in hogher plants (1968), Plant Physiol., 13, 1813-1820.
Organisms: Pisum sativum
Natural substrates and products: L-serine + pyruvate <=> 3-hydroxypyruvate + L-alanine (L-serine metabolism)
Substrates and products: L-serine + pyruvate <=> 3-hydroxypyruvate + L-alanine
Specific activity: 8.2 µmol/min/mg (source leaf, age 10 days); 8.3 µmol/min/mg (source apical meristem, age 16 days); 8.5 µmol/min/mg (source apical meristem, age 15 days); 8.5 µmol/min/mg (source leaf, age 11 days); 8.6 µmol/min/mg (source apical meristem, age 13 days); 8.8 µmol/min/mg (source leaf, age 13 days); 9.4 µmol/min/mg (source apical meristem, age 10 days); 9.5 µmol/min/mg (source apical meristem, age 11 days); 11.1 µmol/min/mg (source leaf, age 16 days); 13.1 µmol/min/mg (source leaf, age 15 days)
Source tissue: apical meristem; leaf; seed (barely detectable)

Noguchi, T.; Okuno, E.; Kido, R. Identity of isoenzyme 1 of histidine-pyruvate aminotransferase with serine-pyruvate aminotransferase (1976), Biochem. J., 159, 607-613.
Organisms: Rattus norvegicus, Rattus norvegicus Donryu
Natural substrates and products: L-serine + pyruvate <=> 3-hydroxypyruvate + L-alanine [Rattus norvegicus, Rattus norvegicus Donryu]
Substrates and products: 5-hydroxytryptophan + pyruvate -> 3-(5-hydroxyindole)-2-oxopropanoate + alanine [Rattus norvegicus]; asparagine + pyruvate -> 2-oxosuccinamate + L-alanine [Rattus norvegicus]; glutamine + phenylpyruvate -> 4-carbamoyl-2-oxobutanoate + L-phenylalanine [Rattus norvegicus]; glutamine + pyruvate -> 4-carbamoyl-2-oxobutanoate + L-alanine [Rattus norvegicus]; glycine + 3-hydroxypyruvate <=> L-serine + glyoxylate [Rattus norvegicus]; histidine + pyruvate -> 3-(1H-imidazol-4-yl)-2-oxopropanoate + L-alanine [Rattus norvegicus]; L-alanine + phenylpyruvate -> pyruvate + L-phenylalanine [Rattus norvegicus]; L-asparagine + phenylpyruvate -> 2-oxosuccinamate + L-phenylalanine [Rattus norvegicus]; L-leucine + phenylpyruvate -> 4-methyl-2-oxopentanoate + L-phenylalanine [Rattus norvegicus]; L-methionine + phenylpyruvate -> 4-methylsulfanyl-2-oxobutanoate + L-phenylalanine [Rattus norvegicus, Rattus norvegicus Donryu]; L-methionine + pyruvate -> 4-methylsulfanyl-2-oxobutanoate + L-alanine [Rattus norvegicus]; L-phenylalanine + pyruvate -> phenylpyruvate + L-alanine [Rattus norvegicus, Rattus norvegicus Donryu]; L-serine + oxaloacetate -> 3-hydroxypyruvate + L-aspartate [Rattus norvegicus]; L-tryptophan + pyruvate -> 3-indole-2-oxopropanoate + L-alanine [Rattus norvegicus]; L-tyrosine + pyruvate -> 3-(4-hydroxyphenyl)-2-oxopropanoate + L-alanine [Rattus norvegicus, Rattus norvegicus Donryu]; identical with histidine-pyruvate aminotransferase isoenzyme 1, isoleucine and oxoglutarate are no substrates [Rattus norvegicus, Rattus norvegicus Donryu]; ornithine + phenylpyruvate -> 5-amino-2-oxopentanoate + L-phenylalanine [Rattus norvegicus]; ornithine + pyruvate -> 5-amino-2-oxopentanoate + L-alanine [Rattus norvegicus]; threonine + phenylpyruvate -> 3-hydroxy-2-oxobutanoate + L-phenylalanine [Rattus norvegicus]
Cofactors: pyridoxal 5'-phosphate [Rattus norvegicus]
Inhibitors (-): histidine (competitive inhibitor of serine transamination) [Rattus norvegicus]; Isonicotinic acid hydrazide [Rattus norvegicus]; KCN [Rattus norvegicus]; Semicarbazide [Rattus norvegicus]; serine (competitive inhibitor of histidine transamination) [Rattus norvegicus]
Specific activity: 3.47 µmol/min/mg (serine-pyruvate aminotransferase activity) [Rattus norvegicus]; 25.7 µmol/min/mg (histidine-pyruvate aminotransferase activity) [Rattus norvegicus]
Localisation: cytosol [Rattus norvegicus]; mitochondrion [Rattus norvegicus]
Source tissue: liver [Rattus norvegicus]
Subunits: dimer (2 * 38000, SDS-PAGE) [Rattus norvegicus]
Molecular weight: 38000 Da (2 * 38000, SDS-PAGE) [Rattus norvegicus]; 73000 Da (gel filtration) [Rattus norvegicus]; 75000 Da (sucrose density gradient centrifugation) [Rattus norvegicus]
pH optimum: 9 [Rattus norvegicus]
pH range: 8-9.5 [Rattus norvegicus]
Thermal stability: 70 °C (heating of the purified enzyme for different lengths of time produces equivalent losses of both activities) [Rattus norvegicus]
Storage: -20°C, 50 mM potassium phosphate buffer, pH 7.5 may be stored for at least 6 weeks without loss of either activity [Rattus norvegicus]; 0-5°C, little or none of either activity is lost when the enzyme is stored for 2 weeks [Rattus norvegicus]
Purification: isoenzyme 1 of histidine-pyruvate aminotransferase [Rattus norvegicus]

Noguchi, T.; Takada, Y.; Kido, R. Characteristics of hepatic serine-pyruvate aminotransferase in different mammalian species (1977), Biochem. J., 161, 609-614.
Organisms: Canis lupus familiaris, Felis catus, Rattus norvegicus, Mus musculus
Natural substrates and products: L-serine + pyruvate <=> 3-hydroxypyruvate + L-alanine (gluconeogenesis from serine) [Mus musculus, Rattus norvegicus, Canis lupus familiaris, Felis catus]
Substrates and products: 5-hydroxytryptophan + pyruvate -> 3-(5-hydroxyindole)-2-oxopropanoate + alanine [Mus musculus, Rattus norvegicus]; asparagine + pyruvate -> 2-oxosuccinamate + L-alanine [Mus musculus, Rattus norvegicus]; glutamine + pyruvate -> 4-carbamoyl-2-oxobutanoate + L-alanine [Mus musculus, Rattus norvegicus]; histidine + pyruvate -> 3-(1H-imidazol-4-yl)-2-oxopropanoate + L-alanine [Mus musculus, Rattus norvegicus]; isoleucine + pyruvate -> 3-methyl-2-oxopentanoate + alanine [Mus musculus]; L-alanine + 3-hydroxypyruvate <=> pyruvate + L-serine [Mus musculus, Rattus norvegicus, Canis lupus familiaris]; L-leucine + phenylpyruvate -> 4-methyl-2-oxopentanoate + L-phenylalanine [Mus musculus, Rattus norvegicus]; L-methionine + pyruvate -> 4-methylsulfanyl-2-oxobutanoate + L-alanine [Mus musculus, Rattus norvegicus]; L-phenylalanine + pyruvate -> phenylpyruvate + L-alanine [Mus musculus, Rattus norvegicus]; L-serine + glyoxylate <=> glycine + 3-hydroxypyruvate [Mus musculus, Rattus norvegicus, Canis lupus familiaris, Felis catus]; L-serine + phenylpyruvate <=> 3-hydroxypyruvate + L-phenylalanine [Mus musculus, Rattus norvegicus]; L-serine + phenylpyruvate <=> 3-hydroxypyruvate + L-phenylalanine (little activity detected) [Canis lupus familiaris, Felis catus]; L-serine + pyruvate <=> 3-hydroxypyruvate + L-alanine [Mus musculus, Rattus norvegicus, Canis lupus familiaris, Felis catus]; L-tyrosine + pyruvate -> 3-(4-hydroxyphenyl)-2-oxopropanoate + L-alanine [Mus musculus, Rattus norvegicus]; lysine + pyruvate -> 6-amino-2-oxohexanoate + alanine [Mus musculus]; highly specific for serine as the amino donor [Canis lupus familiaris, Felis catus]; 2-oxoglutarate, indol-3-ylpyruvate and p-hydroxyphenylpyruvate are no substrates [Mus musculus, Rattus norvegicus, Canis lupus familiaris, Felis catus]; valine + pyruvate -> 3-methyl-2-oxobutanoate + alanine [Mus musculus]
Inhibitors (-): hydroxylamine [Canis lupus familiaris, Felis catus, Mus musculus, Rattus norvegicus]; Isonicotinic acid hydrazide [Mus musculus, Rattus norvegicus]; not inhibited by isonicotinic acid hydrazide [Canis lupus familiaris, Felis catus]; Semicarbazide [Canis lupus familiaris, Felis catus, Mus musculus, Rattus norvegicus]
KM: 1 mM for pyruvate (pH 8.0, 37°C, serine as amino donor) [Rattus norvegicus]; 1.2 mM for pyruvate (pH 8.0, 37°C, serine as amino donor) [Mus musculus]; 1.6 mM for pyruvate (pH 8.0, 37°C, serine as amino donor) [Felis catus]; 1.7 mM for pyruvate (pH 8.0, 37°C, serine as amino donor) [Canis lupus familiaris]; 8 mM for serine (pH 8.0, 37°C, pyruvate as amino acceptor) [Canis lupus familiaris]; 10 mM for serine (pH 8.0, 37°C, pyruvate as amino acceptor) [Felis catus]; 16 mM for serine (pH 8.0, 37°C, pyruvate as amino acceptor) [Rattus norvegicus]; 18 mM for serine (pH 8.0, 37°C, pyruvate as amino acceptor) [Mus musculus]
Specific activity: 2.02 µmol/min/mg (alanine-hydroxypyruvate transamination) [Rattus norvegicus]; 2.23 µmol/min/mg (alanine-hydroxypyruvate transamination) [Mus musculus]; 3.58 µmol/min/mg (serine-pyruvate transamination) [Mus musculus]; 4.08 µmol/min/mg (serine-pyruvate transamination) [Rattus norvegicus]; 13 µmol/min/mg (serine-pyruvate transamination) [Canis lupus familiaris]; 13.12 µmol/min/mg [Canis lupus familiaris]; 14 µmol/min/mg (serine-pyruvate transamination) [Felis catus]; 16.63 µmol/min/mg (alanine-hydroxypyruvate transamination) [Felis catus]; 31.38 µmol/min/mg (alanine-hydroxypyruvate transamination) [Canis lupus familiaris]
Localisation: mitochondrion [Rattus norvegicus, Canis lupus familiaris]
Source tissue: liver [Mus musculus, Rattus norvegicus, Canis lupus familiaris, Felis catus]
Subunits: dimer (2 * 36000-40000, SDS-PAGE) [Mus musculus, Rattus norvegicus, Canis lupus familiaris, Felis catus]
Molecular weight: 73000-79000 Da (sucrose density gradient centrifugation) [Mus musculus, Rattus norvegicus, Canis lupus familiaris, Felis catus]; 75000-80000 Da (gel filtration) [Mus musculus, Rattus norvegicus, Canis lupus familiaris, Felis catus]
pH optimum: 8.5-9 [Mus musculus, Rattus norvegicus, Canis lupus familiaris, Felis catus]
Storage: -20°C, 50 mM potassium phosphate buffer, pH 7.5, containing 0.1 M pyridoxal 5'-phosphate, may be stored for at least 4 weeks without loss of activity [Mus musculus, Canis lupus familiaris, Felis catus]; 0-6°C, 50 mM potassium phosphate buffer, pH 7.5, containing 0.1 M pyridoxal 5'-phosphate, little loss with storage for at least 2 weeks [Mus musculus, Canis lupus familiaris, Felis catus]

Youngson, A.; Cowey, C.B.; Walton, M.J. Some properties of serine pyruvate aminotransferase purified from liver of rainbow trout Salmo gairdneri (1982), Comp. Biochem. Physiol. B, 73, 393-398.
Organisms: Oncorhynchus mykiss
Natural substrates and products: L-serine + pyruvate <=> 3-hydroxypyruvate + L-alanine
Substrates and products: highly specific for serine as the amino donor
KM: 0.21 mM for pyruvate (pH 8.4-9.2, 15°C); 2.2 mM for L-alanine (pH 8.4-9.2, 15°C); 4 mM for Hydroxypyruvate (pH 8.4-9.2, 15°C); 8.1 mM for L-serine (pH 8.4-9.2, 15°C, Km increases with rising temperature, remains constant over the range 5-30°C)
Source tissue: liver
pH optimum: 8.4-9.2

Yokota, S.; Oda, T. Fine localization of serine:pyruvate aminotransferase in rat hepatocytes revealed by a post-embedding immunocytochemical technique (1984), Histochemistry, 80, 591-595.
Organisms: Rattus norvegicus
Localisation: cytoplasm; mitochondrion; peroxisome
Source tissue: hepatocyte; liver

Oda, T.; Miyajima, H.; Suzuki, Y.; Ito, T.; Yokota, S.; Hoshino, M.; Ichiyama, A. Purification and characterization of the active serine: pyruvate aminotransferase of rat liver mitochondria expressed in Escherichia coli (1989), J. Biochem., 106, 460-467.
Organisms: Rattus norvegicus
Natural substrates and products: L-serine + pyruvate <=> 3-hydroxypyruvate + L-alanine
Substrates and products: L-alanine + 3-hydroxypyruvate <=> pyruvate + L-serine
Cofactors: pyridoxal 5'-phosphate
KM: 0.0246 mM for glyoxylate (pH 8.0, 30°C, native enzyme); 0.0336 mM for glyoxylate (pH 8.0, 30°C, recombinant enzyme); 1.1 mM for pyruvate (pH 8.0, 30°C, native and recombinant enzyme)
Specific activity: 5.41 µmol/min/mg (recombinant enzyme)
Localisation: cytoplasm; mitochondrion; peroxisome
Source tissue: liver
Subunits: dimer (2 * 43000, recombinant enzyme, SDS-PAGE)
Molecular weight: 43000 Da (2 * 43000, recombinant enzyme, SDS-PAGE)
Cloning: cDNA cloned and expressed in Escherichia coli DH1
Purification: native and recombinant enzyme

Oda, T.; Funai, T.; Miura, S. In vitro association with peroxisomes and conformational change of peroxisomal serine:pyruvate/alanine:glyoxylate aminotransferase in rat and human livers (1996), Biochem. Biophys. Res. Commun., 228, 341-346.
Organisms: Homo sapiens, Rattus norvegicus
Substrates and products: class IV aminotransferase, identical with EC 2.6.1.44 [Homo sapiens, Rattus norvegicus]
Localisation: mitochondrion [Rattus norvegicus]; peroxisome [Homo sapiens, Rattus norvegicus]
Source tissue: liver [Homo sapiens, Rattus norvegicus]
Subunits: dimer (2 * 43000, SDS-PAGE) [Rattus norvegicus]
Molecular weight: 43000 Da (2 * 43000, SDS-PAGE) [Rattus norvegicus]
Stability: enzyme recovered in the supernatant is resistant to proteinase K in presence or absence of Triton X-100, enzyme recovered in the precipitate is sensitive to the protease [Homo sapiens]
Cloning: plasmid containing cDNA of human SPT cloned [Homo sapiens]
Application: medicine (absence of human SPT/AGT or mistargeting of this enzyme causes primary hyperoxaluria type 1, an inborn error of glyoxylate metabolism characterized by increased oxalate production) [Homo sapiens]

Xue, H.H.; Sakaguchi, T.; Fujie, M.; Ogawa, H.; Ichiyama, A. Flux of the L-serine metabolism in rabbit, human, and dog livers. Substantial contributions of both mitochondrial and peroxisomal serine:pyruvate/alanine:glyoxylate aminotransferase (1999), J. Biol. Chem., 274, 16028-16033.
Organisms: Canis lupus familiaris, Homo sapiens, Oryctolagus cuniculus, Rattus norvegicus, Rattus norvegicus Wistar
Natural substrates and products: L-serine + pyruvate <=> 3-hydroxypyruvate + L-alanine (L-serine metabolism) [Homo sapiens, Oryctolagus cuniculus, Canis lupus familiaris]; L-serine + pyruvate <=> 3-hydroxypyruvate + L-alanine (gluconeogenesis from serine) [Rattus norvegicus, Oryctolagus cuniculus, Canis lupus familiaris, Rattus norvegicus Wistar]; L-serine + pyruvate <=> 3-hydroxypyruvate + L-alanine (glyoxylate metabolism) [Homo sapiens, Rattus norvegicus, Rattus norvegicus Wistar]
Substrates and products: L-serine + glyoxylate <=> glycine + 3-hydroxypyruvate [Homo sapiens, Rattus norvegicus, Canis lupus familiaris, Rattus norvegicus Wistar]; L-serine + pyruvate <=> 3-hydroxypyruvate + L-alanine [Homo sapiens, Rattus norvegicus, Oryctolagus cuniculus, Canis lupus familiaris, Rattus norvegicus Wistar]
KM: 0.01 mM for glyoxylate (pH 7.4, 37°C) [Rattus norvegicus]; 0.48 mM for pyruvate (pH 7.4, 37°C) [Rattus norvegicus]
Localisation: cytoplasm [Homo sapiens, Rattus norvegicus, Oryctolagus cuniculus, Canis lupus familiaris]; mitochondrion [Rattus norvegicus, Canis lupus familiaris]; peroxisome [Homo sapiens, Rattus norvegicus, Oryctolagus cuniculus]
Source tissue: liver [Homo sapiens, Rattus norvegicus, Oryctolagus cuniculus, Canis lupus familiaris]
Application: medicine (absence of human SPT/AGT or mistargeting of this enzyme causes primary hyperoxaluria type 1, an inborn error of glyoxylate metabolism characterized by increased oxalate production) [Homo sapiens]

Ichiyama, A.; Xue, H.H.; Oda, T.; Uchida, C.; Sugiyama, T.; Maeda-Nakai, E.; Sato, K.; Nagai, E.; Watanabe, S.; Takayama, T. Oxalate synthesis in mammals: properties and subcellular distribution of serine:pyruvate/alanine:glyoxylate aminotransferase in the liver (2000), Mol. Urol., 4, 333-340.
Organisms: Canis lupus familiaris, Homo sapiens, Oryctolagus cuniculus
Natural substrates and products: L-serine + pyruvate <=> 3-hydroxypyruvate + L-alanine (L-serine metabolism) [Homo sapiens, Oryctolagus cuniculus, Canis lupus familiaris]; L-serine + pyruvate <=> 3-hydroxypyruvate + L-alanine (glyoxylate metabolism) [Homo sapiens]
Substrates and products: L-serine + glyoxylate <=> glycine + 3-hydroxypyruvate [Homo sapiens, Canis lupus familiaris]; L-serine + pyruvate <=> 3-hydroxypyruvate + L-alanine [Homo sapiens, Oryctolagus cuniculus, Canis lupus familiaris]
Localisation: mitochondrion [Canis lupus familiaris]; peroxisome [Homo sapiens, Oryctolagus cuniculus]
Source tissue: liver [Homo sapiens, Oryctolagus cuniculus, Canis lupus familiaris]

Oda, T.; Mizuno, T.; Ito, K.; Funai, T.; Ichiyama, A.; Miura, S. Peroxisomal and mitochondrial targeting of serine:pyruvate/alanine:glyoxylate aminotransferase in rat liver (2000), Cell Biochem. Biophys., 32, 277-281.
Organisms: Rattus norvegicus
Natural substrates and products: L-serine + pyruvate <=> 3-hydroxypyruvate + L-alanine
Localisation: mitochondrion; peroxisome
Source tissue: liver
Stability: precursor of mitochondrial enzyme is highly sensitive to proteinase K digestion, peroxisomal enzyme is fairly resistant to the protease
Cloning: C-terminal SPT mutants constructed and examined in transfected COS-1 cells

Sugiyama, T.; Uchida, C.; Oda, T.; Kitagawa, M.; Hayashi, H.; Ichiyama, A. Involvement of CCAAT/enhancer-binding protein in regulation of the rat serine:pyruvate/alanine:glyoxylate aminotransferase gene expression (2001), FEBS Lett., 508, 16-22.
Organisms: Rattus norvegicus
Natural substrates and products: L-serine + pyruvate <=> 3-hydroxypyruvate + L-alanine
Activators (+): glucagon (mitochondrial enzyme is markedly induced by)
Localisation: mitochondrion; peroxisome
Source tissue: liver
Cloning: SPT/AGT gene is linked to the CAT gene and transiently expressed in human hepatoma-derived HepG2 cells

Mizuno, T.; Ito, K.; Uchida, C.; Kitagawa, M.; Ichiyama, A.; Miura, S.; Fujita, K.; Oda, T. Analyses in transfected cells and in vitro of a putative peroxisomal targeting signal of rat liver serine:pyruvate aminotransferase (2002), Histochem. Cell Biol., 118, 321-328.
Organisms: Rattus norvegicus
Localisation: mitochondrion; peroxisome
Source tissue: liver
Subunits: dimer (2 * 43000, SDS-PAGE)
Molecular weight: 43000 Da (2 * 43000, SDS-PAGE)
Cloning: C-terminal SPT mutants constructed and examined in transfected COS-1 cells

Uchida, C.; Oda, T.; Sugiyama, T.; Otani, S.; Kitagawa, M.; Ichiyama, A. The role of Sp1 and AP-2 in basal and protein kinase A-induced expression of mitochondrial serine:pyruvate aminotransferase in hepatocytes (2002), J. Biol. Chem., 277, 39082-39092.
Organisms: Rattus norvegicus
Localisation: mitochondrion
Source tissue: liver
Cloning: binding sites identified by using a luciferase reporter assay with HepG2 cells, DNase I footprinting analysis and gel shift experiments

Hagopian, K.; Ramsey, J.J.; Weindruch, R. Serine utilization in mouse liver: influence of caloric restriction and aging (2005), FEBS Lett., 579, 2009-2013.
Organisms: Mus musculus
Source tissue: liver
Organism: age 3 and 30 months, no change in enzyme activtiy with age or diet

Takayama, T.; Fujita, K.; Suzuki, K.; Sakaguchi, M.; Fujie, M.; Nagai, E.; Watanabe, S.; Ichiyama, A.; Ogawa, Y. Control of oxalate formation from L-hydroxyproline in liver mitochondria (2003), J. Am. Soc. Nephrol., 14, 939-946.
Organisms: Rattus norvegicus
Natural substrates and products: enzyme converts L-hydroxyproline-derived glyoxylate into glycine in situ, preventing undesirable overflow into the production of oxalate
Localisation: mitochondrion (induction by glucagon, leading to reduced formation of oxalate from L-hydroxyproline); peroxisome
Source tissue: liver

Sayer, C.; Bommer, M.; Isupov, M.; Ward, J.; Littlechild, J. Crystal structure and substrate specificity of the thermophilic serine:pyruvate aminotransferase from Sulfolobus solfataricus (2012), Acta Crystallogr. Sect. D, 68, 763-772.
Organisms: Saccharolobus solfataricus, Saccharolobus solfataricus P2
Substrates and products: L-serine + pyruvate -> 3-hydroxypyruvate + L-alanine [Saccharolobus solfataricus, Saccharolobus solfataricus P2]
Cofactors: pyridoxal 5'-phosphate (the structure of the protein is a homodimer that adopts the type I fold of pyridoxal 5'-phosphate-dependent aminotransferases. The structure reveals the PLP cofactor covalently bound in the active site to the active-site lysine in the internal aldimine form) [Saccharolobus solfataricus]
Subunits: homodimer [Saccharolobus solfataricus]
pH optimum: 7.3 (assay at) [Saccharolobus solfataricus]
Crystal structure: 1.8 A resolution. The structure of the Sulfolobus solfataricus enzyme is determined with an amino form of the cofactor pyridoxamine 5'-phosphate bound in the active site and in complex with gabaculine, an aminotransferase inhibitor. These structures show the changes in the enzyme active site during the course of the catalytic reaction [Saccharolobus solfataricus]

Sun, Y.; Li, W.; Shen, S.; Yang, X.; Lu, B.; Zhang, X.; Lu, P.; Shen, Y.; Ji, J. Loss of alanine-glyoxylate and serine-pyruvate aminotransferase expression accelerated the progression of hepatocellular carcinoma and predicted poor prognosis (2019), J. Transl. Med., 17, 390 .
Organisms: Homo sapiens
Natural substrates and products: L-serine + pyruvate -> 3-hydroxypyruvate + L-alanine
Substrates and products: the enzyme is also active as alanine-glyoxylate aminotransferase, EC 2.6.1.44
Function: malfunction (critical role of AGXT deletion during HCC progression, loss of AGXT expression is correlated with a poor prognosis and differentiation of HCC. Loss of AGXT expression promotes the malignant phenotypes of HCC cell lines); physiological function (role of AGXT in hepatocellular carcinoma (HCC) progression with effects of AGXT on cell cycle and apoptosis in HCC cells. The proportions of both early apoptotic and late apoptotic/necrotic cells increase as the expression of AGXT decreases)
Source tissue: Hep-G2 cell; hepatoma cell; Huh-7 cell; liver; enzyme differential quantitative expression analysis in liver and hepatocellular carcinoma (data from 327 livers and 385 HCC tissues), overview
Variants: siRNA enzyme knockdown in Huh-7 cells
Cloning: gene AGXT, quantitative real-time reverse transcription-PCR enzyme expression analysis
Application: diagnostics (loss of AGXT expression is correlated with a poor prognosis and differentiation of hepatocellular carcinoma (HCC))

Enzyme: EC 2.6.1.51: serine-pyruvate transaminase.
Synonyms: alanine:glyoxylate aminotransferase-1, Dm-Spat, hydroxypyruvate:L-alanine transaminase, isoenzyme 1 of histidine-pyruvate aminotransferase, serine:pyruvate aminotransferase, serine:pyruvate/alanine:glyoxylate aminotransferase, SPT, SPT/AGT, SPT10
BRENDA pathways: alanine metabolism; arginine metabolism; glutamate and glutamine metabolism; glycine metabolism; histidine metabolism; methionine metabolism; phenylalanine metabolism; serine metabolism; tryptophan metabolism; tyrosine metabolism
KEGG pathways: Alanine, aspartate and glutamate metabolism; Arginine and proline metabolism; Biosynthesis of secondary metabolites; Glycine, serine and threonine metabolism; Glyoxylate and dicarboxylate metabolism; Methane metabolism; Microbial metabolism in diverse environments; Phenylalanine metabolism; Phenylalanine, tyrosine and tryptophan biosynthesis; Tropane, piperidine and pyridine alkaloid biosynthesis; Tyrosine metabolism; Valine, leucine and isoleucine biosynthesis
MetaCyc pathways: L-alanine biosynthesis I; L-arginine degradation IX (arginine:pyruvate transaminase pathway); L-histidine degradation V; L-homophenylalanine biosynthesis; L-methionine degradation III; L-phenylalanine degradation III; L-serine biosynthesis II; L-tyrosine degradation III; formaldehyde assimilation I (serine pathway); glycine biosynthesis III; indole-3-acetate biosynthesis I; indolmycin biosynthesis; photorespiration I; photorespiration II; photorespiration III
Smith 1973, Protein: kidney bean, L. cv. Red Kidney
Ishikawa 1996, Names used: serine:pyruvate/alanine:glyoxylate aminotransferase; SPT/AGT; SPT10 (recombinant enzyme)
Oda 2000a, Names used: serine:pyruvate/alanine:glyoxylate aminotransferase [Rattus norvegicus]
Han 2002, Protein: Agxt (Q9W3Z3)
Han 2002, Names used: Dm-Spat
Sallach 1956, Protein: dog [Canis lupus familiaris]
Cheung 1968, Protein: var. Alaska
Noguchi 1976, Protein: Donryu strain [Rattus norvegicus, Rattus norvegicus Donryu]
Noguchi 1976, Names used: isoenzyme 1 of histidine-pyruvate aminotransferase [Rattus norvegicus]
Noguchi 1977, Protein: dog [Canis lupus familiaris]; mouse [Mus musculus]
Youngson 1982, Protein: rainbow trout
Oda 1996, Protein: human [Homo sapiens]
Oda 1996, Names used: serine:pyruvate/alanine:glyoxylate aminotransferase [Homo sapiens, Rattus norvegicus]; SPT/AGT [Homo sapiens, Rattus norvegicus]
Xue 1999, Protein: dog [Canis lupus familiaris]; human [Homo sapiens]; rabbit, Japanese white [Oryctolagus cuniculus]
Xue 1999, Names used: serine:pyruvate/alanine:glyoxylate aminotransferase [Homo sapiens, Rattus norvegicus, Oryctolagus cuniculus, Canis lupus familiaris]; SPT/AGT [Homo sapiens, Rattus norvegicus, Oryctolagus cuniculus, Canis lupus familiaris]
Ichiyama 2000, Protein: dog [Canis lupus familiaris]; human [Homo sapiens]
Oda 2000b, Names used: serine:pyruvate/alanine:glyoxylate aminotransferase; SPT/AGT
Sugiyama 2001, Names used: serine:pyruvate/alanine:glyoxylate aminotransferase; SPT/AGT
Uchida 2002, Names used: alanine:glyoxylate aminotransferase-1
Takayama 2003, Protein: bifunctional serine pyruvate/alanine:glyoxylate aminotransferase
Sayer 2012, Protein: agxT (Q97VM5) [Saccharolobus solfataricus, Saccharolobus solfataricus P2]
Sayer 2012, Names used: serine:pyruvate aminotransferase [Saccharolobus solfataricus]
Sun 2019, Protein: AGXT (P21549)
Sun 2019, Names used: AGXT; see also EC 2.6.1.44; serine-pyruvate aminotransferase